skib (ZFIN:ZDB-GENE-990715-10)
GO-CAM causal activity model. Organism: Danio rerio.

Annotated activities:
- skib acts causally upstream of or within cartilage development [mutant phenotype: PMID 23023332]
- skib acts causally upstream of or within heart looping [mutant phenotype: PMID 23023332]
- skib acts causally upstream of or within dorsal/ventral pattern formation [direct assay: PMID 10906458]
Other statements:
- skib (located in nucleus) [direct assay: PMID 10906458]